Compound: Indole-3-carbonyl nitrile
KEGG compound C22015
Also called: 2-(1H-Indole-3-yl)-2-oxoacetonitrile

Properties
* Formula: C10H6N2O
* Exact mass: 170.0480
* Mol weight: 170.17

Reactions
* Indole-3-carbonyl nitrile + [Reduced NADPH---hemoprotein reductase] + Oxygen <=> 4-Hydroxyindole-3-carbonyl nitrile + [Oxidized NADPH---hemoprotein reductase] + H2O (R12232, EC 1.14.14.165)

Cross-references
* PubChem: 384585075
